MNXR195573: Sphingomyelinase

Reaction: sphing-4-enine-phosphocholine (MNXM1104253) + H2O (WATER) = sphing-4-enine (MNXM1364420) + 2 H(+) (MNXM1) + phosphocholine (MNXM229)
Mass and charge balanced.
EC numbers: 3.1.4.38 (glycerophosphocholine cholinephosphodiesterase)

The same reaction in each source database:
- BiGG SMPD4 (Sphingomyelinase): H+ + Choline phosphate C5H13NO4P + Sphingosine cytosol = H2O H2O + Sphingosylphosphorylcholine (homo sapiens)
- SABIO-RK 15433: H2O + Sphingosyl-phosphocholine = Choline phosphate + Sphingosine
